Pathway: phosphatidylinositol phosphate biosynthesis
Organism: Corynebacterium glutamicum (strain ATCC 13032 / DSM 20300 / JCM 1318 / BCRC 11384 / CCUG 27702 / LMG 3730 / NBRC 12168 / NCIMB 10025 / NRRL B-2784 / 534)

Class: Phospholipid metabolism

Member: Phosphatidylinositol phosphate synthase, gene Cgl1669, UniProt Q8NPZ2, EC 2.7.8.-
  a CDP-1,2-diacyl-sn-glycerol + 1D-myo-inositol 3-phosphate = a 1,2-diacyl-sn-glycero-3-phospho-(1D-myo-inositol-3-phosphate) + CMP + H(+) [RHEA:60504] PMID:24269814
  1,2-di-(9Z-octadecenoyl)-sn-glycero-3-cytidine-5'-diphosphate + 1D-myo-inositol 3-phosphate = 1,2-di-(9Z-octadecenoyl)-sn-glycero-3-phospho-(1D-myo-inositol-3-phosphate) + CMP + H(+) [RHEA:61216] PMID:24269814
  Cofactors: Mg(2+)
  Location: Cell membrane; Multi-pass membrane protein
  Function: Catalyzes the conjugation of the 1'-hydroxyl group of D-myo-inositol-3-phosphate (also named L-myo-inositol-1-phosphate) with a lipid tail of cytidine diphosphate diacylglycerol (CDP-DAG), forming phosphatidylinositol phosphate (PIP) and CMP. PIP is a precursor of phosphatidylinositol (PI) which is an essential lipid required for cell wall formation.
  Evidence for the pathway: curator inference (PMID:24269814)
